Aifm3 (MGI:MGI:1919418)
Organism: Mus musculus
Type: Gene Ontology causal activity model

Other statements:
- Aifm3 (located in mitochondrion) [high throughput direct assay: PMID 18614015]